Organism: Homo sapiens

Regulation collected from pathway and interaction resources:
1. [this gene product] ([this gene product]) activates (majority of sources) or inhibits [this gene product] [BioGRID, DIP, HINT, HPRD, IntAct, Kinexus, Lit-BM-17, PhosphoSite, SIGNOR, iPTMnet, phosphoELM; PMID 8615909, 20668654, 11559703, 12408851, 21884935, 26949248, 30942928, 32694170, 34330837, 35830796, 9452388, 10087064, 16126727, 16172120, 15866054, 16325579, 16436603, 17343827, 17942605, 18088385, 20060891, 20353941, 21768120, 23352984, 25922519, 26163515, 27605043, 32863217, 33927400, 34391760, 34667946, 1324926, 1849884]
2. CALM1 (Calmodulin-1) activates [this gene product] [CA1, Cui2007, DIP, IntAct, KEGG-MEDICUS, SPIKE, Wang; PMID 3006921, 20668654, 17353931, 17145710]
3. CALM2 (Calmodulin-2) activates [this gene product] [CA1, Cui2007, DIP, IntAct, KEGG-MEDICUS, Wang; PMID 3006921, 20668654, 17353931]
4. CALM3 (Calmodulin-3) activates [this gene product] [CA1, Cui2007, DIP, HINT, IntAct, KEGG-MEDICUS, SPIKE, Wang; PMID 3006921, 20668654, 17353931]
5. PPP1CC (Serine/threonine-protein phosphatase PP1-gamma catalytic subunit) inhibits [this gene product] [CA1, Cui2007, DEPOD, Wang; PMID 12928489, 8753794, 9109540]
6. PPM1F (Protein phosphatase 1F) inhibits [this gene product] [CA1, Cui2007, DEPOD, HPRD, Reactome, SIGNOR, Wang; PMID 10814834, 15140879]
7. PPP2CA (Serine/threonine-protein phosphatase 2A catalytic subunit alpha isoform) activates [this gene product] [Cui2007, DEPOD, Wang; PMID 7798931, 9109540]
8. PPP2CB (Serine/threonine-protein phosphatase 2A catalytic subunit beta isoform) acts on [this gene product] [DEPOD; PMID 7798931, 9109540]
9. CABP1 (Calcium-binding protein 1) inhibits [this gene product] [CA1, Cui2007, Wang; PMID 9920909]
10. CAMK4 (Calcium/calmodulin-dependent protein kinase type IV) acts on [this gene product] [PhosphoSite, iPTMnet; PMID 9677407]
11. CSNK1E (Casein kinase I isoform epsilon) acts on [this gene product] [Cui2007, NetworKIN, Wang; PMID 17570479]
12. GNRH1 (Progonadoliberin-1) activates [this gene product] [SPIKE; PMID 12810529]
13. GRIN1+GRIN2A complex activates [this gene product] [SIGNOR; PMID 11052931]
14. GRIN1+GRIN2B complex activates [this gene product] [SIGNOR; PMID 11052931]
15. GRIN1+GRIN2C complex activates [this gene product] [SIGNOR; PMID 11052931]
16. GRIN1+GRIN2D complex activates [this gene product] [SIGNOR; PMID 11052931]
17. MYRIP (Rab effector MyRIP) activates [this gene product] [CA1, Cui2007, Wang; PMID 10336484]
18. PLCG1 (1-phosphatidylinositol 4,5-bisphosphate phosphodiesterase gamma-1) activates [this gene product] [KEGG, NCI-PID, Wang; PMID 12367511]
19. PPP1CA (Serine/threonine-protein phosphatase PP1-alpha catalytic subunit) inhibits [this gene product] [DEPOD, KEGG; PMID 9109540]
20. PPP1CB (Serine/threonine-protein phosphatase PP1-beta catalytic subunit) acts on [this gene product] [DEPOD; PMID 9109540]
21. PRKCA (Protein kinase C alpha type) acts on [this gene product] [Kinexus; PMID 10087064]
22. Signalling regulators without a cited paper, each activates [this gene product]: CALML3, CALML5, IFNG, IFNGR1, JAK1, JAK2, MAP3K14, TNK2 [Wang]; CALML6 [KEGG, Wang]; CYBB, RIPK3 [KEGG]; GRK5 [PhosphoNetworks, Wang]; USP6NL [Cui2007, Wang]
23. Signalling regulators without a cited paper, each acts on [this gene product]: CAMK1 [PhosphoSite, iPTMnet]
24. ZIC2 (Zinc finger protein ZIC 2) induces transcription of [this gene product] [ExTRI, NTNU.Curated; PMID 16157407]
25. hsa-miR-214 targets the mRNA of [this gene product] [ncRDeathDB; PMID 25593579]
26. hsa-miR-214* targets the mRNA of [this gene product] [ncRDeathDB; PMID 25593579]
27. hsa-miR-3200 targets the mRNA of [this gene product] [miRTarBase; PMID 35287547]
28. Dephosphorylation at Thr286 by PPM1F [SIGNOR; PMID 15140879]
29. Phosphorylation at Thr286 by [this gene product] [HPRD, KEA, PhosphoSite, SIGNOR, phosphoELM; PMID 10087064, 16126727, 16172120, 9452388, 1849884]; PPM1F [Reactome, SIGNOR; PMID 15140879]; PRKCA [KEA; PMID 10087064]
30. Phosphorylation at Thr305 by [this gene product] [HPRD, KEA, PhosphoSite, SIGNOR; PMID 12408851, 1324926]
31. Phosphorylation at Thr306 by [this gene product] [KEA, PhosphoSite, SIGNOR; PMID 12408851, 1324926]
32. Phosphorylation at Ser314 by [this gene product] [SIGNOR; PMID 1324926]
33. Phosphorylation at Ser332 by CAMK4 [PhosphoSite]; CAMK1 [PhosphoSite]
34. Binding partners, no direction known: ACTN3 [CA1, Cui2007, Wang; PMID 11160423]; CAMK2B [HINT, HuRI, IntAct, SPIKE; PMID 17353931, 29426014, 32707033, 33961781, 17145710]; CAMK2D [DIP, HINT, HuRI, IntAct, SPIKE; PMID 20668654, 17353931, 25852190, 32707033, 33961781]; CAMK2G [HINT, HuRI; PMID 25852190, 32707033, 33961781]; CDC37 [HuRI, IntAct; PMID 32296183]; DAB2 [Cui2007, Wang]; DVL1 [Cui2007, Wang]; DVL2 [Cui2007, Wang]; DVL3 [Cui2007, Wang]; EPS8 [Cui2007, Wang]; LRP5 [Cui2007, Wang]; MAP3K4 [Cui2007, Wang]; MYO7A [SPIKE; PMID 11171103]; NCAPH [CA1, Cui2007, Wang; PMID 10827168, 11160423]; PLCB1 [KEGG, Wang]; PPP2R5B [Cui2007, Wang]; PSMD4 [Cui2007, Wang]; RUNX2 [Cui2007, Wang]; SENP2 [Cui2007, Wang]; SMAD3 [Cui2007, Wang]; TAB2 [HINT, HuRI, IntAct; PMID 33961781, 32296183]; VAPA [CA1, Cui2007, Wang; PMID 8876242]

Intercellular roles and location: intracellular, receptor, transmembrane, transmembrane predicted
SIGNOR pathways: Glutamatergic synapse; Neurotransmitters release
NetPath pathways: Brain-derived neurotrophic factor (BDNF); Corticotropin-releasing hormone (CRH); Epidermal growth factor receptor (EGFR); Ghrelin; Transforming growth factor beta (TGF-beta) receptor

Target: CAMK2A
Identifier: Q9UQM7
Protein name: Calcium/calmodulin-dependent protein kinase type II subunit alpha